Organism: Leptospira borgpetersenii serovar Hardjo-bovis (strain JB197)

Sub-pathway: 1-deoxy-D-xylulose 5-phosphate from D-glyceraldehyde 3-phosphate and pyruvate
Step 1 of 1: 1-deoxy-D-xylulose-5-phosphate synthase, gene dxs (LBJ_0917), UniProt Q04U59, EC 2.2.1.7
  D-glyceraldehyde 3-phosphate + pyruvate + H(+) = 1-deoxy-D-xylulose 5-phosphate + CO2 [RHEA:12605]
  Cofactors: Mg(2+), thiamine diphosphate
  Evidence for the pathway: by sequence model

Pathway: 1-deoxy-D-xylulose 5-phosphate biosynthesis (metabolic intermediate biosynthesis) in Leptospira borgpetersenii serovar Hardjo-bovis (strain JB197).
